Reaction: 2-ethylsuccinate + methylamine = N-methyl-2-oxoglutaramate + methanol
Not balanced or not checked.
Compounds:
- 2-ethylsuccinate (MNXM164791; chebi:195335), C6H8O4, charge -2, SMILES CCC(CC(=O)[O-])C(=O)[O-]
- methylamine (MNXM255; chebi:59338), CH6N, charge 1, SMILES [H]C([H])([H])[N+]([H])([H])[H]
- N-methyl-2-oxoglutaramate (MNXM4061; chebi:17738), C6H8NO4, charge -1, SMILES CNC(=O)CCC(=O)C(=O)[O-]
- methanol (MNXM729799; chebi:17790), CH4O, charge 0, SMILES [H]OC([H])([H])[H]

The same reaction in each source database:
- SABIO-RK: Methylamine + gamma-Methyl-alpha-ketoglutarate = Methanol + N-Methyl-2-oxoglutaramate

Names: omega-amidase
EC numbers: 3.5.1.3 (omega-amidase)
Source identifiers: SABIO-RK 10223
MetaNetX MNXR129532
